otpa (ZFIN:ZDB-GENE-070216-1)
Organism: Danio rerio
Type: Gene Ontology causal activity model

Annotated activities:
- otpa acts causally upstream of or within visual behavior [mutant phenotype: PMID 23000151]
- otpa acts causally upstream of or within spinal cord motor neuron differentiation [mutant phenotype: PMID 23707737]
- otpa acts causally upstream of or within neuron differentiation [genetic interaction: PMID 24073233]
- otpa acts causally upstream of or within social behavior [mutant phenotype: PMID 28094761]
- otpa acts causally upstream of or within forebrain neuron development [genetic interaction: PMID 17481897]
- otpa acts causally upstream of or within dopaminergic neuron differentiation [mutant phenotype: PMID 24073233]
- otpa acts causally upstream of or within mammillary body development [genetic interaction: PMID 23533176]